A lipid-related gene of Homo sapiens (LIPID MAPS Proteome Database).

EC Number: 5.3.3.8
Summary: This gene encodes a member of the hydratase/isomerase superfamily. The protein encoded is a key mitochondrial enzyme involved in beta-oxidation of unsaturated fatty acids. It catalyzes the transformation of 3-cis and 3-trans-enoyl-CoA esters arising during the stepwise degradation of cis-, mono-, and polyunsaturated fatty acids to the 2-trans-enoyl-CoA intermediates. Alternatively spliced transcript variants have been described. [provided by RefSeq, May 2010]
Catalytic Activity: (3Z)-dodec-3-enoyl-CoA = (2E)-dodec-2-enoyl- CoA.
Function: Able to isomerize both 3-cis and 3-trans double bonds into the 2-trans form in a range of enoyl-CoA species.
Pathway: Lipid metabolism; fatty acid beta-oxidation.
Similarity: Belongs to the enoyl-CoA hydratase/isomerase family.
Subcellular Location: Mitochondrion matrix.
Subunit: Homotrimer.
KEGG pathways: Fatty acid degradation
BioCyc pathways: fatty acid beta-oxidation I
Reactome pathways: mitochondrial fatty acid beta-oxidation of unsaturated fatty acids
GO function: dodecenoyl-CoA delta-isomerase activity (NAS); intramolecular oxidoreductase activity (TAS)
GO process: cellular lipid metabolic process (TAS); fatty acid beta-oxidation (NAS); small molecule metabolic process (TAS)
GO component: extracellular vesicular exosome (IDA); mitochondrial inner membrane (IEA); mitochondrial matrix (NAS); mitochondrion (IDA)
Domains: ClpP/crotonase-like domain; Crotonase_core_superfam; Enoyl-CoA hydratase/isomerase, conserved site

The entry described above is ECI1, enoyl-CoA delta isomerase 1 (Homo sapiens).